1,4-cyclohexanedimethanol
Homo sapiens, Comparative Toxicogenomics Database, MeSH C023353

1,4-cyclohexanedimethanol binds to protein:
- ESR2 (PMID 31836225)

1,4-cyclohexanedimethanol results in increased expression of mRNA:
- SOD2 (PMID 32023790)

Effects on cell and tissue processes:
- 1,4-cyclohexanedimethanol results in increased negative regulation of cell population proliferation, in Precursor Cells, B-Lymphoid, Cell Line, Tumor (PMID 32023790)
- NFE2L2 protein inhibits the reaction [1,4-cyclohexanedimethanol results in increased negative regulation of cell population proliferation], in Precursor Cells, B-Lymphoid, Cell Line, Tumor (PMID 32023790)
- 1,4-cyclohexanedimethanol results in increased positive regulation of estrogen biosynthetic process, in Adrenal Cortex, Cell Line, Tumor (PMID 26289545)
- [1,4-cyclohexanedimethanol results in increased positive regulation of estrogen biosynthetic process] which results in increased abundance of Estradiol, in Adrenal Cortex, Cell Line, Tumor (PMID 26289545)
- 1,4-cyclohexanedimethanol results in increased positive regulation of reactive oxygen species biosynthetic process, in Precursor Cells, B-Lymphoid, Cell Line, Tumor (PMID 32023790)
- [1,4-cyclohexanedimethanol results in increased positive regulation of reactive oxygen species biosynthetic process] which results in increased abundance of Reactive Oxygen Species, in Precursor Cells, B-Lymphoid, Cell Line, Tumor (PMID 32023790)
- [Acetylcysteine results in increased reactive oxygen species metabolic process] inhibits the reaction [1,4-cyclohexanedimethanol results in increased abundance of Reactive Oxygen Species], in Precursor Cells, B-Lymphoid, Cell Line, Tumor (PMID 32023790)
